A compound

Properties:
  Formula: C15H24
  Exact mass: 204.1878
  Mol weight: 204.35

Reactions:
  trans,trans-Farnesyl diphosphate <=> this compound + Diphosphate (R13104, EC 4.2.3.211)
  this compound + 2 [Reduced NADPH---hemoprotein reductase] + 3 Oxygen <=> 5-Dehydro-6-demethoxyfumagillol + 2 [Oxidized NADPH---hemoprotein reductase] + 3 H2O (R13117, EC 1.14.14.184)
  this compound + [Reduced NADPH---hemoprotein reductase] + Oxygen <=> (5R)-Hydroxy-(+)-exo-beta-bergamotene + [Oxidized NADPH---hemoprotein reductase] + H2O (R13118, EC 1.14.14.184)

Pathways:
  Biosynthesis of various antibiotics (map00998)
  Metabolic pathways (map01100)
  Biosynthesis of secondary metabolites (map01110)

Modules:
  Fumagillin biosynthesis, farnesyl-PP => fumagillin (M00969)

This compound is (+)-exo-beta-Bergamotene.
KEGG compound C22617
Also called: beta-trans-Bergamotene; (1S,5S,6R)-6-Methyl-2-methylidene-6-(4-methylpent-3-enyl)bicyclo[3.1.1]heptane

Cross-references:
  CAS: 15438-94-5
  PubChem: 497619976
